Reaction: malonyl-CoA (MNXM1106093) + Mirtillin (MNXM1368205) = Delphinidin 3-O-(6-O-malonyl-beta-D-glucoside) (MNXM1371396) + CoA (MNXM727276)
Mass and charge balanced.
Compounds:
- malonyl-CoA (MNXM1106093; chebi:57384), C24H33N7O19P3S, charge -5, SMILES CC(C)(COP(=O)([O-])OP(=O)([O-])OC[C@H]1O[C@@H](N2C=NC3=C2N=CN=C3N)[C@H](O)[C@@H]1OP(=O)([O-])[O-])[C@@H](O)C(=O)NCCC(=O)NCCSC(=O)CC(=O)[O-]
- Mirtillin (MNXM1368205; seedM:cpd08920), C21H20O12, charge 0, SMILES O=C1C=C(O)C=C2OC(C3=CC(O)=C(O)C(O)=C3)=C(O[C@@H]3O[C@H](CO)[C@@H](O)[C@H](O)[C@H]3O)C=C12
- Delphinidin 3-O-(6-O-malonyl-beta-D-glucoside) (MNXM1371396; seedM:cpd15017), C24H21O15, charge -1, SMILES O=C([O-])CC(=O)OC[C@H]1O[C@@H](OC2=C(C3=CC(O)=C(O)C(O)=C3)OC3=CC(O)=CC(=O)C3=C2)[C@H](O)[C@@H](O)[C@@H]1O
- CoA (MNXM727276; chebi:57287), C21H32N7O16P3S, charge -4, SMILES CC(C)(COP(=O)([O-])OP(=O)([O-])OC[C@H]1O[C@@H](N2C=NC3=C2N=CN=C3N)[C@H](O)[C@@H]1OP(=O)([O-])[O-])[C@@H](O)C(=O)NCCC(=O)NCCS

The same reaction in each source database:
- ModelSEED: Malonyl-CoA + Mirtillin = CoA + Delphinidin 3-O-(6-O-malonyl-beta-D-glucoside)
- ModelSEED: Malonyl-CoA + Mirtillin = CoA + delphinidin 3-O-(6''-O-malonyl)-beta-glucoside

Names: malonyl-CoA:anthocyanidin-3-O-beta-D-glucoside 6''-O-malonyltransferase; 6''-O-malonyltransferase; R07938; malonyl-CoA:anthocyanidin-3-O-beta-D-glucoside; anthocyanin 6''-O-malonyltransferase; RXN-8206.c
EC numbers: 2.3.1.171 (anthocyanin 6''-O-malonyltransferase)
Source identifiers: ModelSEED rxn07728, ModelSEED rxn24689
MetaNetX MNXR196090
